Porphyrin-containing compound metabolism in Rhodospirillum rubrum (strain ATCC 11170 / ATH 1.1.1 / DSM 467 / LMG 4362 / NCIMB 8255 / S1)

Class: Porphyrin-containing compound metabolism

Member: Geranylgeranyl-bacteriopheophytin reductase, gene bchP (Rru_A0629), UniProt Q936J5, EC 1.3.1.-
  Function: Reductase involved in the biosynthesis of bacteriopheophytin a (PubMed:11872709). It catalyzes the reduction of the geranylgeraniol esterifying group to phytol, transforming geranylgeranyl-bacteriopheophytin (BpheaGG) to bacteriopheophytin a (BpheaP) (PubMed:11872709). It acts by catalyzing three successive hydrogenation reactions, converting geranylgeraniol (GG) to dihydrogeranylgeraniol (BpheaDHGG), to tetrahydrogeranylgeraniol (THGG), and finally to phytol (PubMed:11872709). The enzyme cannot catalyze the reduction of geranylgeranyl-bacteriochlorophyllide a to bacteriochlorophyll a (PubMed:11872709). An insertion mutation could be responsible for this partial loss of function (PubMed:11872709).
  Evidence for the pathway: experimental (PMID:11872709)
